MNXR201914: reaction in the MetaNetX namespace

Reaction: orotate [side 1] + a carboxylate [side 2] = orotate [side 2] + a carboxylate [side 1]
Mass and charge balanced. Transport between compartments.
Compounds:
- orotate (MNXM235; chebi:30839), C5H3N2O4, charge -1, SMILES O=C1C=C(C(=O)[O-])NC(=O)N1
- a carboxylate (MNXM739611; chebi:29067), CO2*, charge -1, SMILES [*]C(=O)[O-]

The same reaction in each source database:
- Rhea 73487: orotate(out) + a carboxylate(in) = orotate(in) + a carboxylate(out)
